Category: slc17
Organism: Homo sapiens
Source: Surfaceome, functional category of intercellular communication
Parent category: transporter

Members (6):
SLC17A1, SLC17A5, SLC17A6, SLC17A7, SLC17A8, SLC17A9